# 3-deoxy-7-phosphoheptulonate synthase / chorismate mutase
KEGG ortholog K13853
Symbol: aroG, aroA
EC: 2.5.1.54, 5.4.99.5

Reactions catalysed:
* Chorismate <=> Prephenate (R01715)
* Phosphoenolpyruvate + D-Erythrose 4-phosphate + H2O <=> 2-Dehydro-3-deoxy-D-arabino-heptonate 7-phosphate + Orthophosphate (R01826)

Pathways:
* Phenylalanine, tyrosine and tryptophan biosynthesis (map00400)
* Metabolic pathways (map01100)
* Biosynthesis of secondary metabolites (map01110)
* Biosynthesis of amino acids (map01230)

Modules:
* Shikimate pathway, phosphoenolpyruvate + erythrose-4P => chorismate (M00022)

Functional classification:
* Enzymes > 2. Transferases > 2.5  Transferring alkyl or aryl groups, other than methyl groups > 2.5.1  Transferring alkyl or aryl groups, other than methyl groups (only sub-subclass identified to date) > 2.5.1.54  3-deoxy-7-phosphoheptulonate synthase
* Enzymes > 5. Isomerases > 5.4  Intramolecular transferases > 5.4.99  Transferring other groups > 5.4.99.5  chorismate mutase

Genes in model organisms:
* Bacillus subtilis subsp. subtilis 168: aroA

Cross-references:
* COG: COG2876 COG1605
* GO: 0003849 0004106

References:
* Bolotin A et al. Identical amino acid sequence of the aroA(G) gene products of Bacillus subtilis 168 and B. subtilis Marburg strain. Microbiology 141 ( Pt 9):2219-22 (1995) PMID:7496534
